Organism: Mus musculus

Receptors in cell-cell communication lists:
1. Ldlr (Low-density lipoprotein receptor): listed by CellTalkDB, ConnectomeDB2025; PMID 27400128
2. Lrp1 (Prolow-density lipoprotein receptor-related protein 1): listed by CellTalkDB, ConnectomeDB2025; PMID 27400128
3. Sdc2 (Syndecan-2): listed by Cain 2020, Skelly 2018
4. Tlr2 (Toll-like receptor 2): listed by Cain 2020, Skelly 2018
5. Gpihbp1 (Glycosylphosphatidylinositol-anchored high density lipoprotein-binding protein 1): listed by CellTalkDB; PMID 28694296

Ligand: Apoc3
Protein name: Apolipoprotein C-III